Text mining of the figure suggests these Homo sapiens genes: GALNT1, GALNT2, GALNT3, GALNT13, GALNT6, GALNT4

Caption: GALNT proteins involved in lung cancer and pathway related. GALNT, N-acetyl-galactosamine-transferase; miRNA, microRNA
Paper: Mechanism of the GALNT family proteins in regulating tumorigenesis and development of lung cancer (Review). Changchun Miao, et al. Mol Clin Oncol. 2025 Apr;22(4). PMC11904754, F6
Pathway figure: GALNT proteins involved in lung cancer and pathway related
